Organism: Homo sapiens

Receptors in cell-cell communication lists:
1. TGFBR3 (Transforming growth factor beta receptor type 3): listed by Baccin 2019 (via LIANA), CellPhoneDB (via LIANA), CellPhoneDB v5, CellTalkDB, Cellinker (via LIANA), ConnectomeDB2025, EMBRACE (via LIANA), Guide to Pharmacology (via LIANA), LIANA consensus, LRdb, NicheNet v1, NicheNet v2, OmniPath ligrecextra, Pavlicev 2017, Ramilowski 2015, Raredon 2019, connectomeDB2020, iTALK; Signaling by Transforming growth factor; ligand-receptor; secreted ligand; literature supported; stimulation; growth factor; TGFB; PMID 11382746, 19842711
2. TGFBR1 (TGF-beta receptor type-1): listed by Baccin 2019 (via LIANA), CellCall (via LIANA), CellTalkDB, ConnectomeDB2025, EMBRACE (via LIANA), Guide to Pharmacology (via LIANA), Kirouac 2010 (via LIANA), LRdb, NicheNet v1, NicheNet v2, OmniPath ligrecextra, Pavlicev 2017, Qiao 2014, Ramilowski 2015, Raredon 2019, connectomeDB2020, iTALK; secreted ligand; literature supported; stimulation; growth factor; TGFB; PMID 11850637, 21423151, 12607775, 12060054, 10187774, 18243111, 7852346
3. TGFBR2 (TGF-beta receptor type-2): listed by Baccin 2019 (via LIANA), CellCall (via LIANA), CellTalkDB, ConnectomeDB2025, EMBRACE (via LIANA), Guide to Pharmacology (via LIANA), LRdb, NicheNet v1, NicheNet v2, OmniPath ligrecextra, Pavlicev 2017, Qiao 2014, Ramilowski 2015, Raredon 2019, connectomeDB2020, iTALK; secreted ligand; literature supported; stimulation; growth factor; TGFB; PMID 11850637, 11382746, 12729750, 8106553, 18243111, 21071413, 29170498, 23180781, 11157754, 7878020, 7852346, 9872992, 21423151, 16446785, 18988627, 15017149, 17145710, 23331499
4. ACVRL1 (Activin receptor type-1-like): listed by Baccin 2019 (via LIANA), CellTalkDB, Cellinker (via LIANA), ConnectomeDB2025, EMBRACE (via LIANA), LIANA consensus, LRdb, NicheNet v1, NicheNet v2, OmniPath ligrecextra, Qiao 2014, Ramilowski 2015, Raredon 2019, connectomeDB2020, iTALK; secreted ligand; literature supported; growth factor; TGFB; PMID 11850637, 10187774
5. ENG (Endoglin): listed by Baccin 2019 (via LIANA), CellTalkDB, Cellinker (via LIANA), ConnectomeDB2025, EMBRACE (via LIANA), LIANA consensus, LRdb, NicheNet v1, NicheNet v2, OmniPath ligrecextra, Ramilowski 2015, connectomeDB2020, iTALK; secreted ligand; literature supported; predicted; growth factor; PMID 9872992
6. TGFBR1+TGFBR2: listed by CellCall (via LIANA), CellChatDB (via LIANA), CellChatDB v2, CellPhoneDB (via LIANA), CellPhoneDB v5, ICELLNET (via LIANA), ICELLNET v2, LIANA consensus, OmniPath ligrecextra; TGFb signalling; secreted signaling; KEGG: hsa04350; Signaling by Transforming growth factor; ligand-receptor; Cytokine: TGF; stimulation; PMID 7693660
7. ITGB6 (Integrin beta-6): listed by CellTalkDB, ConnectomeDB2025, LIANA consensus, LRdb, NicheNet v1, NicheNet v2, OmniPath ligrecextra, Qiao 2014; predicted; PMID 11821050, 25383667, 31955848
8. ITGB1 (Integrin beta-1): listed by CellTalkDB, ConnectomeDB2025, LIANA consensus, LRdb, NicheNet v1, OmniPath ligrecextra; predicted; PMID 32196115, 12415008
9. ITGB3 (Integrin beta-3): listed by CellTalkDB, LIANA consensus, LRdb, NicheNet v1, NicheNet v2, OmniPath ligrecextra; predicted; PMID 32196115, 25383667, 31955848
10. ITGB5 (Integrin beta-5): listed by CellTalkDB, LIANA consensus, LRdb, NicheNet v1, OmniPath ligrecextra; predicted; PMID 32196115
11. ACVR1B+TGFBR2: listed by CellChatDB (via LIANA), CellChatDB v2, Cellinker (via LIANA), LIANA consensus; TGFb signalling; secreted signaling; PMID 27449815
12. ACVR1C+TGFBR2: listed by CellChatDB (via LIANA), CellChatDB v2, Cellinker (via LIANA), LIANA consensus; TGFb signalling; secreted signaling; PMID 27449815
13. ACVR1+TGFBR1+TGFBR2: listed by CellChatDB (via LIANA), CellChatDB v2, LIANA consensus; TGFb signalling; secreted signaling; PMID 29376829
14. ACVR1+TGFBR2: listed by CellPhoneDB (via LIANA), LIANA consensus, OmniPath ligrecextra
15. ITGAV (Integrin alpha-V): listed by ConnectomeDB2025, NicheNet v1, Qiao 2014; predicted; PMID 11821050, 25383667
16. ACVR1 (Activin receptor type-1): listed by ConnectomeDB2025; PMID 29376829
17. ACVR1+TGFBR1: listed by Cellinker (via LIANA)
18. ACVR1C (Activin receptor type-1C): listed by NicheNet v2
19. ITGA8 (Integrin alpha-8): listed by ConnectomeDB2025; PMID 12415008
20. ITGAV+ITGB6: listed by CellPhoneDB v5; Signaling by Transforming growth factor; ligand-receptor
21. ITGB8 (Integrin beta-8): listed by NicheNet v1; predicted
22. ITGB8+ITGAV: listed by CellPhoneDB v5; Signaling by Transforming growth factor; ligand-receptor
23. SDC4 (Syndecan-4): listed by NicheNet v1; predicted
24. TGFBR1+ACVR1: listed by ICELLNET v2; Cytokine: TGF; PMID 29376829
25. TGFBR2+ACVR1: listed by CellPhoneDB v5; Signaling by Transforming growth factor; ligand-receptor

Ligand: TGFB3
Protein name: Transforming growth factor beta-3 proprotein